Curated chemical-gene interactions, Comparative Toxicogenomics Database
Organism: Bos taurus

The compound results in decreased activity of protein:
- PARP1 (PMID 17072025)

Interactions in context:
- 3-(6-isobutyl-9-methoxy-1,4-dioxo-1,2,3,4,6,7,12,12a-octahydropyrazino(1',2'-1,6)pyrido(3,4-b)indol-3-yl)propionic acid tert-butyl ester inhibits the reaction [ABCG2 protein results in increased transport of the compound] (PMID 23652544)
- ABCG2 protein results in increased transport of the compound (PMID 23652544)
- Equol inhibits the reaction [ABCG2 protein results in increased transport of the compound] (PMID 23652544)
- tryptoquivaline inhibits the reaction [ABCG2 protein results in increased transport of the compound] (PMID 23652544)
- [LPO protein co-treated with Hydrogen Peroxide] results in increased metabolism of the compound (PMID 15606142)

Compound: 2-amino-1-methyl-6-phenylimidazo(4,5-b)pyridine (MeSH C049584)
